Drug: Carnitine chloride (JAN)
KEGG drug D03273
Also called: dl-Carnitine hydrochloride; Entomin (TN)

Properties:
- Formula: C7H16NO3. Cl
- Exact mass: 197.0819
- Mol weight: 197.66

Efficacy:
- Digestive function enhancer

Classification:
- Classification of Japanese OTC drugs > Agents for digestive organs > 11 Stomachics
- Classification of Japanese OTC drugs > Agents for digestive organs > 14 Two or more combinations from antacids, stomachics, digestives, and intestinal regulators
- Classification of Japanese OTC drugs > Nourishing tonics and health supplements > 43 Vitamin containing supplements
- Risk category of Japanese OTC drugs > Third-class OTC drugs > Inorganic and organic chemicals > Carnitine

Cross-references:
- CAS: 461-05-2
- PubChem: 17397425
- LigandBox: D03273
- NIKKAJI: J383.130B
